# NT5C2
Organism: Homo sapiens
Identifier: P49902
Protein name: Cytosolic purine 5'-nucleotidase

Regulation collected from pathway and interaction resources:
AR (Androgen receptor) regulates transcription of NT5C2 [HTRIdb; PMID 20610535]
FOXP3 (Forkhead box protein P3) regulates transcription of NT5C2 [HTRIdb; PMID 20554955]
Small molecules without a cited paper, each acts on NT5C2: 2723601, 6253, 667490 [CancerDrugsDB]
Binding partners, no direction known: FXR2 [HPRD, IntAct, SPIKE; PMID 16189514, 19060904, 16713569]; MOB3B [HPRD, IntAct, SPIKE; PMID 16189514, 19060904]; NME7 [HPRD, IntAct, SPIKE; PMID 16189514, 25416956]; NOC4L [HPRD, SPIKE; PMID 16189514, 17145710]; NT5C2 [HINT, HPRD; PMID 26599519, 29990496, 16189514]; NUDT18 [HPRD, IntAct, SPIKE; PMID 16189514, 19060904]

Intercellular roles and location: intracellular, receptor